A biosynthetic gene cluster
Organism: Actinobacillus pleuropneumoniae (NCBI taxon 715)
Biosynthetic class: saccharide
Locus: AY496881.1
Annotation: completeness unknown, quality questionable.

Genes, in cluster order
cps12D (AAS77489.1; 139 aa, - strand): Cpx12D. predicted role: transport
cps12A (AAS77490.1; 371 aa, + strand): Cps12A
cps12B (AAS77491.1; 874 aa, + strand): Cps12B. predicted role: biosynthetic, additional; domains Glycos_transf_2
AAS77492.1 (201 aa, + strand): unknown. predicted role: biosynthetic, additional; domains Orn_Arg_deC_N

References: PMID 18215476

This cluster makes capsular polysaccharide (MIBiG BGC0000751).

Compounds
capsular polysaccharide: C15H29O16P, 496.1193 Da; SMILES CCCO[C@@H]1C([C@]([C@H]([C@H](O1)CO)O[C@H]2[C@@H]([C@H]([C@H]([C@H](O2)CO)O)O)O)(O)OP(=O)(O)O)(O)O; database ids pubchem:195740